palmitoyl ethanolamide biosynthesis (MetaCyc pathway; reactions matched in BKMS-react)

1. palmitoyl-CoA + sn-glycerol 3-phosphate = CoA + 1-palmitoyl-sn-glycerol 3-phosphate
   enzyme: glycerol-3-phosphate 1-O-acyltransferase (EC 2.3.1.15) [Homo sapiens GPAM, GPAT2, GPAT3, GPAT4; Mus musculus Gpam, Gpat2, Gpat3, Gpat4; Saccharomyces cerevisiae S288C SCT1, GPT2; Escherichia coli K-12 plsB, plsY; Arabidopsis thaliana GPAT1, GPAT2, GPAT3, GPAT5, GPAT7, GPAT8, GPAT9, ATS1]
   note: natural substrates
   ids: MetaCyc RXN-20564; SABIO-RK 7151; BRENDA BS320537
2. acyl-CoA + 1-palmitoyl-sn-glycerol 3-phosphate = CoA + 1-palmitoyl-2-acyl-sn-glycerol 3-phosphate
   enzyme: 1-acylglycerol-3-phosphate O-acyltransferase (EC 2.3.1.51) [Homo sapiens ABHD5, GPAT2, GPAT3, LCLAT1, MBOAT2, LPCAT1, LPCAT2, AGPAT1, AGPAT2, AGPAT3, AGPAT4, AGPAT5; Mus musculus Abhd5, Gpat2, Gpat3, Lclat1, Lpcat1, Lpcat2, Agpat1, Agpat2, Agpat3, Agpat4, Agpat5, Pnpla3; Saccharomyces cerevisiae S288C ALE1, ICT1, LOA1, SLC1; Escherichia coli K-12 plsC, yihG; Arabidopsis thaliana At4g24160, LPAT1, LPAT2, LPAT3, LPAT4, LPAT5, LPEAT1]
   note: natural substrates, generic
   ids: MetaCyc RXN-20565; BRENDA BS321035
3. CDP-choline + 1-palmitoyl-2-acyl-sn-glycerol = 1-palmitoyl-2-acyl-sn-glycero-3-phosphocholine + CMP + H+
   enzyme: diacylglycerol cholinephosphotransferase (EC 2.7.8.2) [Homo sapiens CEPT1, CHPT1; Mus musculus Cept1, Chpt1; Saccharomyces cerevisiae S288C CPT1, EPT1; Arabidopsis thaliana AAPT1, AAPT2]
   note: natural substrates, generic
   ids: MetaCyc RXN-20567
4. 1-palmitoyl-2-acyl-sn-glycero-3-phosphocholine + phosphatidylethanolamine = N-palmitoyl-phosphatidylethanolamine + 1-lysophosphatidylcholine + H+
   enzyme:  (EC 2.3.1.M82)
   note: natural substrates, generic
   ids: MetaCyc RXN-20568
5. 1-palmitoyl-2-acyl-sn-glycerol 3-phosphate + H2O = 1-palmitoyl-2-acyl-sn-glycerol + phosphate
   enzyme: phosphatidate phosphatase (EC 3.1.3.4) [Homo sapiens LPIN1, LPIN2, LPIN3, PLPP1, PLPP2, PLPP3, PLPP4, PLPP5; Mus musculus Lpin1, Lpin2, Lpin3, Plpp1, Plpp2, Plpp3, Plpp4, Plpp5; Saccharomyces cerevisiae S288C APP1, DPP1, LPP1, PAH1; Escherichia coli K-12 pgpB; Arabidopsis thaliana PAH1, PAH2]
   note: natural substrates, generic
   ids: MetaCyc RXN-20566
6. N-palmitoyl-phosphatidylethanolamine + H2O = phosphatidic acid + N-palmitoylethanolamine
   enzyme: phospholipase D (EC 3.1.4.4) [Homo sapiens ENPP2, PLD1, PLD2; Mus musculus Enpp2, Pld1, Pld2; Saccharomyces cerevisiae S288C SPO14; Arabidopsis thaliana PLDALPHA1, PLDALPHA2, PLDALPHA3, PLDALPHA4, PLDBETA1, PLDBETA2, PLDDELTA, PLDGAMMA1, PLDGAMMA2, PLDGAMMA3, PLDZETA1, PLPZETA2]; N-acetylphosphatidylethanolamine-hydrolysing phospholipase D (EC 3.1.4.54) [Homo sapiens NAPEPLD; Mus musculus Napepld; Saccharomyces cerevisiae S288C FMP30]
   note: natural substrates, generic
   ids: MetaCyc RXN-20516; BRENDA BS364663
Gene names in square brackets are Swiss-Prot proteins with that EC number.